Pathway figure: The ECA biosynthetic pathway (based on reference )
Paper: Role for Salmonella enterica Enterobacterial Common Antigen in Bile Resistance and Virulence. Francisco Ramos-Morales, et al. J Bacteriol. 2003 Sep;185(17):5328-5332. PMC181002, F1

Caption: The ECA biosynthetic pathway (based on reference ). Individual genetic loci are shown next to each enzymatic reaction. Genes relevant for this work are boxed. Abbreviations: Und-P, undecaprenyl monophosphate; Glc, glucose; ManNAc, N-acetyl-d-mannosamine; Glc-1-P, glucose 1-phosphate; FucNH2, 4-amino-4,6-dideoxy-d-glucose; Fuc4NAc, 4-acetamido-4,6-dideoxy-d-galactose; CoASH, coenzyme A; α-KG, α-ketoglutaric acid; PPi, inorganic pyrophosphate.
